T-box(Leu) regulon
Bacillus clausii KSM-K16, RegPrecise 3

Biological process: Amino acid metabolism
Effector: Leu-tRNA
Regulator family: RF00230
Regulog: T-box(Leu) - Bacillales
Regulator type: RNA regulatory element
Size: 8 genes in 2 operons
Method: comparative genomics reconstruction; positions are relative to the first gene's start codon

Regulated operons:
Operon ilvB-ilvH-ilvC-leuA-leuB-leuC-leuD
  Element: CGATAACACAATGAA... at -332 (score 122.5)
  ilvB (ABC2645): Acetolactate synthase large subunit (EC 2.2.1.6)
  ilvH (ABC2644): Acetolactate synthase small subunit (EC 2.2.1.6)
  ilvC (ABC2643): Ketol-acid reductoisomerase (EC 1.1.1.86)
  leuA (ABC2642): 2-isopropylmalate synthase (EC 2.3.3.13)
  leuB (ABC2641): 3-isopropylmalate dehydrogenase (EC 1.1.1.85)
  leuC (ABC2640): 3-isopropylmalate dehydratase large subunit (EC 4.2.1.33)
  leuD (ABC2639): 3-isopropylmalate dehydratase small subunit (EC 4.2.1.33)
Operon leuS
  Element: GGGAAATACAAGGAT... at -269 (score 117.8)
  leuS (ABC2871): Leucyl-tRNA synthetase (EC 6.1.1.4)
